ANKRD13A
Organism: Homo sapiens
Identifier: Q8IZ07
Protein name: Ankyrin repeat domain-containing protein 13A

Regulation collected from pathway and interaction resources:
1. ATM (Serine-protein kinase ATM) acts on ANKRD13A [SPIKE; PMID 17525332]
2. AR (Androgen receptor) regulates transcription of ANKRD13A [HTRIdb; PMID 20610535]
3. FOXP3 (Forkhead box protein P3) regulates transcription of ANKRD13A [HTRIdb; PMID 20554955]
4. hsa-miR-204-5p targets the mRNA of ANKRD13A [miRTarBase; PMID 23620728]
5. Binding partners, no direction known: LAPTM5 [HPRD, SPIKE; PMID 15231748]; RNF11 [HINT, SPIKE; PMID 31985874, 15231748]

Intercellular roles and location: intracellular, plasma membrane